MNXR206329: reaction in the MetaNetX namespace

Reaction: 3 S-adenosyl-L-homocysteine + Phosphatidylcholine = 3 S-adenosyl-L-methionine + 1,2-distearoylphosphatidylethanolamine
Not balanced or not checked.
Compounds:
- S-adenosyl-L-homocysteine (MNXM1102167; chebi:57856), C14H20N6O5S, charge 0, SMILES NC1=NC=NC2=C1N=CN2[C@@H]1O[C@H](CSCC[C@H]([NH3+])C(=O)[O-])[C@@H](O)[C@H]1O
- Phosphatidylcholine (MNXM1564056; vmhM:pchol_hs), C10H18NO8P*2, charge 0, SMILES [*]C(=O)OCC(COP(=O)([O-])OCC[N+](C)(C)C)OC([*])=O
- S-adenosyl-L-methionine (MNXM1363767; chebi:59789), C15H23N6O5S, charge 1, SMILES C[S+](CC[C@H]([NH3+])C(=O)[O-])C[C@H]1O[C@@H](N2C=NC3=C2N=CN=C3N)[C@H](O)[C@@H]1O
- 1,2-distearoylphosphatidylethanolamine (MNXM733922; chebi:47764), C41H82NO8P, charge 0, SMILES CCCCCCCCCCCCCCCCCC(=O)OCC(COP(=O)(O)OCCN)OC(=O)CCCCCCCCCCCCCCCCC

The same reaction in each source database:
- VMH PETOHMm_hs: 3 S-Adenosyl-L-methionine + phosphatidylethanolamine => 3 h + 3 S-Adenosyl-L-homocysteine + Phosphatidylcholine
- VMH PETOHMr_hs: 3 S-Adenosyl-L-methionine + phosphatidylethanolamine => 3 S-Adenosyl-L-homocysteine + 3 h + Phosphatidylcholine
